Pathway figure: Extracellular HMGB1 interacts with RAGE and promotes chemoresistance in acute leukemia cells
Paper: Extracellular HMGB1 interacts with RAGE and promotes chemoresistance in acute leukemia cells. Weixin Lai, et al. Cancer Cell Int. 2021;21:700. PMC8693501, F8
Candidate Homo sapiens genes, from OCR of the figure and alias matching: BCL2, MTOR, ATG13, ATG101
Candidate Mus musculus genes, from OCR of the figure and alias matching: Bcl2, Mtor, Atg13, Atg101

Caption: Schematic representation of the potential autophagy-related signaling pathway in leukaemia. Under stress condition, HMGB1 translocates to the cytoplasm and then release into the extracellular matrix. Both cHMGB1 and eHMGB1 dislocate the Beclin 1–Bcl 2 complex, facilitating the formation of PI3K3C-Beclin 1, which leads to the initiation of autophagy. Besides, extracellular HMGB1 can suppress the activation of mTOR and then phosphorylate the ULK1-ATG13-FIP200 complex and then promote autophagy
